MAVS: pathway-derived functional interactions
Reactome functional interaction network. Organism: Homo sapiens.

MAVS acts on [activation] EIF2AK2.
MAVS acts on [catalysis, inhibition, same complex, shared input] TBK1.
MAVS acts on [catalysis, same complex, shared input] CHUK, IKBKB, IKBKG.
MAVS is acted on by [catalysis, same complex, shared input] ITCH.
MAVS is acted on by [catalysis] OTUD5, RNF216.
MAVS is acted on by [expression control] TAF1.
MAVS is functionally linked, without direction, to [same complex, same reaction, shared input] NLRX1, TRIM25.
MAVS is functionally linked, without direction, to [same complex, shared input] CASP10, CASP8, FADD, HSP90AA1, HSP90AB1, IFIH1, IKBKE, IRF3, IRF7, MAP3K1, PCBP2, RIGI, RIPK1, RNF135, TANK, TRAF2, TRAF3, TRAF6, TRIM4.
MAVS is functionally linked, without direction, to [same complex] ATG12, ATG5, NLRP3, PYCARD.
MAVS is functionally linked, without direction, to [same reaction] NLRC5.
MAVS is functionally linked, without direction, to [shared input] SIKE1.
MAVS is inhibited by (-) [inhibition, same complex, shared input] TOMM70.